Pathway figure: Action of sEVs in promoting SC regeneration after SCI: (1) The sEVs alleviate symptoms by modulating the neuroinflammatory response to SCI
Paper: Advanced Therapeutic Approaches Based on Small Extracellular Vehicles (sEVs) For the Regeneration of Spinal Cord Injuries. Anam Anjum, et al. Int J Nanomedicine. 2025;20(NA). PMC12170841, F1
Candidate Homo sapiens genes, from OCR of the figure and alias matching: IL4, IL10, CD81, CD9, CD63, TSG101, FLOT1, GDNF, NGF, BDNF, CNTF

Caption: Mechanism of action of sEVs in promoting SC regeneration after SCI: (1) The sEVs alleviate symptoms by modulating the neuroinflammatory response to SCI. (2, 3) Simultaneously, the sEVs prevent neural cell death via inhibiting pro-apoptotic signaling pathways and improve neural cell proliferation, including axonal repair of injured cells. (4) The immunomodulatory and regenerative action prevents glial scar formation. (5) Hemorrhaged blood vessels from SCI trauma are recovered through the formation of new blood vessels (angiogenesis)
